Mitogen-activated protein kinase 9 (gene MAPK9, UniProt P45984, HMDBP01304, locus 5q35); also called JNK-55, MAP kinase 9, MAPK 9, Stress-activated protein kinase JNK2, c-Jun N-terminal kinase 2

Organism: Homo sapiens
EC: 2.7.11.24
General function: Involved in MAP kinase activity
Specific function: JNK2 isoforms display different binding patterns:alpha- 1 and alpha-2 preferentially bind to c-Jun, whereas beta-1 and beta-2 bind to ATF2. However, there is no correlation between binding and phosphorylation, which is achieved at about the same efficiency by all isoforms. JUNB is not a substrate for JNK2 alpha-2, and JUND binds only weakly to it
Domains: Pkinase (PF00069)

Associated metabolites:
Magnesium; Adenosine triphosphate; ADP

Gene Ontology:
Function: catalytic activity; map kinase activity; protein kinase activity; receptor signaling protein serine/threonine kinase activity; protein serine/threonine kinase activity; adenyl nucleotide binding; binding; transferase activity; transferase activity, transferring phosphorus-containing groups; kinase activity; nucleoside binding; purine nucleoside binding; adenyl ribonucleotide binding; atp binding
Process: metabolic process; cellular metabolic process; phosphorylation; protein amino acid phosphorylation; phosphorus metabolic process; phosphate metabolic process

References:
PMID 14702039, PMID 15489334, PMID 19369195, PMID 18083107, PMID 19534553, PMID 19054851, PMID 17344846, PMID 17192257, PMID 7969172, PMID 8001819, PMID 8654373, PMID 10376527, PMID 11062067, PMID 15693750, PMID 17875713, PMID 18801372, PMID 19906316